RHEA:78247: D-tryptophan + O2 + H2O = indole-3-pyruvate + H2O2 + NH4(+)

Left side:
- D-tryptophan [D-tryptophan zwitterion]: CHEBI:57719; formula C11H12N2O2, charge 0; SMILES [NH3+][C@H](Cc1c[nH]c2ccccc12)C(=O)[O-]
- O2 [dioxygen]: CHEBI:15379; formula O2, charge 0; SMILES O=O
- H2O [water]: CHEBI:15377; formula H2O, charge 0; SMILES O
Right side:
- indole-3-pyruvate [3-(indol-3-yl)pyruvate]: CHEBI:17640; formula C11H8NO3, charge -1; SMILES O=C([O-])C(=O)Cc1c[nH]c2ccccc12
- H2O2 [hydrogen peroxide]: CHEBI:16240; formula H2O2, charge 0; SMILES OO
- NH4(+) [ammonium]: CHEBI:28938; formula H4N, charge 1; SMILES [NH4+]
Reaction SMILES (left to right): [NH3+][C@H](CC1=CNC2=C1C=CC=C2)C(=O)[O-].O=O.[H]O[H]>>O=C([O-])C(=O)CC1=CNC2=C1C=CC=C2.[H]OO[H].[H][N+]([H])([H])[H]
Status: approved, chemically balanced.
Gene Ontology function: GO:0003884 D-amino-acid oxidase activity
Specific form of: a D-alpha-amino acid + O2 + H2O = a 2-oxocarboxylate + H2O2 + NH4(+) (RHEA:21816)

Enzymes curated in Swiss-Prot (12 proteins, 12 organisms):
- Dugesia ryukyuensis (Freshwater planarian flatworm): daao, D-amino acid oxidase (T2HG31; physiological direction left-to-right; experimental; PMID:24434168)
- Homo sapiens (Human): DAO, D-amino-acid oxidase (P14920; physiological direction left-to-right; experimental; PMID:20567862)
- Mus musculus (Mouse): Dao, D-amino-acid oxidase (P18894; physiological direction left-to-right; experimental; PMID:20567862)
- Rasamsonia emersonii (Thermophilic fungus) (Talaromyces emersonii): DAO1, D-amino-acid oxidase (A0A499UB99; physiological direction left-to-right; experimental; PMID:31420577)
- Rattus norvegicus (Rat): Dao, D-amino-acid oxidase (O35078; physiological direction left-to-right; experimental; PMID:21981077)
- Rhodotorula toruloides (Yeast) (Rhodosporidium toruloides): DAO1, D-amino-acid oxidase (P80324; physiological direction left-to-right; experimental; PMID:12208501)
- Sus scrofa (Pig): DAO, D-amino-acid oxidase (P00371; physiological direction left-to-right; experimental; PMID:28592826)
- Trigonopsis variabilis (Yeast): DAO1, D-amino-acid oxidase (Q99042; physiological direction left-to-right; experimental; PMID:23157298)
- Cavia porcellus (Guinea pig): DAO, D-amino-acid oxidase (Q9Z1M5; physiological direction left-to-right; by similarity)
- Cricetulus griseus (Chinese hamster) (Cricetulus barabensis griseus): DAO, D-amino-acid oxidase (Q9Z302; physiological direction left-to-right; by similarity)
- Macaca fascicularis (Crab-eating macaque) (Cynomolgus monkey): DAO, D-amino-acid oxidase (A2V9Y8; physiological direction left-to-right; by similarity)
- Oryctolagus cuniculus (Rabbit): DAO, D-amino-acid oxidase (P22942; physiological direction left-to-right; by similarity)

Literature: PMID:31420577
